MNXR201368: reaction in the MetaNetX namespace

Reaction: Na(+) (MNXM27) [side 1] + trans-4-hydroxy-L-proline (MNXM736064) [side 1] = Na(+) (MNXM27) [side 2] + trans-4-hydroxy-L-proline (MNXM736064) [side 2]
Mass and charge balanced. Transport between compartments.

The same reaction in each source database:
- Rhea 70023: 4-hydroxy-L-proline(in) + Na(+)(in) = 4-hydroxy-L-proline(out) + Na(+)(out)
